Organism: Homo sapiens
Source: GO Intercell, mainclass

Members (920):
- 2, AAMP, ABCA1, ABCA7, ABCB1, ABCB11, ABCC2, ABCC4, ABCG1, ABCG2, ACE, ACE2, ACHE, ACKR2, ACKR3, ACKR4, ACVR1B, ACVR2A, ACVRL1, ADA, ADAM10, ADAM15, ADAM17, ADAM2, ADAM20, ADAM21, ADAM28, ADAM29, ADAM30, ADAM32, ADAM7, ADAM8, ADAM9, ADAMTS13, ADAMTS15, ADAMTS7, ADAMTS9, ADCYAP1R1, ADGRA2, ADGRA3, ADGRE1, ADGRF5, ADGRG2, ADGRG6, ADGRV1, ADIPOQ, ADRA2B, ADTRP, AGER, AIMP1
- AJAP1, ALCAM, ALPP, AMBP, AMELX, AMOT, ANGPTL3, ANK3, ANO6, ANOS1, ANPEP, ANTXR1, ANTXR2, ANTXRL, ANXA1, ANXA2, ANXA4, ANXA5, ANXA9, AOC3, APMAP, APOA4, APOH, APP, AQP11, AQP4, AREG, ARSB, ART1, ASGR1, ASGR2, ASIC1, ASTN1, ATP1A2, ATP1B2, ATP5F1A, ATP5F1B, ATP5IF1, ATP5PO, ATP6AP2, AXL, AZGP1, B2M, B4GALT1, BACE1, BCAM, BGN, BMP10, BMP2, BMPR1A
- BMPR2, BSN, BSPH1, BST2, BTN1A1, BTN2A1, BTN2A2, BTN2A3P, BTN3A1, BTN3A2, BTN3A3, BTNL10P, BTNL2, BTNL3, BTNL8, BTNL9, C17orf99, C1QA, C1QB, C1QBP, C1QC, C1R, C1S, C2, C3, C4A, C4B, CA4, CACNG2, CACNG4, CALR, CAPN2, CAPN5, CASR, CAV3, CCR1, CCR10, CCR2, CCR3, CCR4, CCR5, CCR6, CCR7, CCR8, CCR9, CCRL2, CD109, CD14, CD151, CD163
- CD163L1, CD19, CD1A, CD1B, CD1C, CD1D, CD1E, CD2, CD200, CD200R1, CD200R1L, CD207, CD209, CD22, CD226, CD24, CD244, CD248, CD27, CD274, CD276, CD28, CD33, CD34, CD36, CD38, CD3D, CD3E, CD3G, CD4, CD40, CD40LG, CD44, CD46, CD47, CD5, CD55, CD58, CD59, CD5L, CD6, CD63, CD69, CD74, CD79A, CD79B, CD80, CD83, CD84, CD86
- CD8A, CD8B, CD8B2, CD9, CD93, CD99L2, CDH13, CDH17, CDH2, CDH5, CEACAM1, CEACAM20, CEACAM21, CEACAM3, CEACAM4, CEACAM5, CEACAM6, CEACAM7, CEACAM8, CFB, CFC1, CFC1B, CFTR, CHRNA1, CHRNA4, CHRNB2, CLCN3, CLDND1, CLEC10A, CLEC12B, CLEC14A, CLEC17A, CLEC1B, CLEC2A, CLEC2D, CLEC4A, CLEC4C, CLEC4D, CLEC4E, CLEC4F, CLEC4G, CLEC4M, CLEC5A, CLEC6A, CLEC7A, CLEC9A, CLIC4, CLMP, CLPTM1, CLSTN1
- CLSTN2, CLSTN3, CLU, CNTFR, CNTN2, CNTNAP2, COL23A1, COLEC10, COLEC11, CORIN, CPM, CR1, CRIPTO, CRIPTO3, CRLF1, CRLF2, CRYAB, CSF1R, CSF2RA, CSF2RB, CSF3R, CSPG4, CSPG5, CST8, CTLA4, CTSB, CTSK, CTSZ, CUBN, CUZD1, CX3CL1, CX3CR1, CXCL10, CXCL12, CXCL9, CXCR1, CXCR2, CXCR3, CXCR4, CXCR5, CXCR6, CYP2W1, DAG1, DCBLD2, DCC, DCSTAMP, DIP2A, DMD, DNAI2, DPP4
- DSCAML1, DSG2, DUOX1, DUOX2, ECE1, EFNA5, EFNB1, EGFL7, EGFL8, EGFR, ELANE, ELSPBP1, EMP2, ENG, ENO1, ENO2, ENOX1, ENOX2, ENPEP, ENPP1, ENPP3, ENTPD1, ENTPD6, EPCAM, EPHA2, EPHA4, EPHA5, EPHB2, EPO, EPOR, EPPIN, ERMAP, ERP29, ERP44, F10, F2, F2R, F3, FAM234A, FAP, FAS, FASLG, FCER1A, FCER1G, FCER2, FCGR1A, FCGR1BP, FCGR2A, FCGR2B, FCGR2C
- FCGR3A, FCGR3B, FCGRT, FCN1, FCN2, FCN3, FCRL1, FCRL2, FCRL3, FCRL4, FCRL5, FCRL6, FCRLA, FCRLB, FERMT2, FGA, FGB, FGF10, FGF22, FGF8, FGFBP1, FGFR2, FGFR3, FGG, FLOT1, FLT3LG, FOLH1, FOLR1, FOLR2, FOLR3, FSHR, FURIN, FUT4, FZD1, FZD10, FZD3, FZD4, FZD5, FZD6, FZD9, GABRB3, GFRA1, GFRA2, GFRA3, GFRA4, GFRAL, GHR, GHRHR, GHSR, GJD3
- GLDN, GLRA1, GP1BA, GP2, GP6, GPC1, GPC2, GPC3, GPC4, GPC5, GPC6, GPIHBP1, GPR37, GPRC5B, GPRC6A, GREM1, GRIA1, GRIA2, GRIN1, GRIN2A, GRIN2B, GSR, H1-1, H2BC1, HAVCR1, HAVCR2, HBEGF, HCN1, HCST, HEG1, HFE, HHIP, HHLA2, HILPDA, HJV, HLA-A, HLA-B, HLA-C, HLA-DMA, HLA-DPA1, HLA-DPB1, HLA-DRA, HLA-DRB1, HLA-E, HLA-F, HLA-G, HLA-H, HM13, HMGB1, HMMR
- HNRNPU, HPN, HRG, HSP90AA1, HSP90AB1, HSPA2, HSPA5, HSPD1, HTR3B, HYAL2, HYAL4, ICAM1, ICOSLG, IDE, IGF2R, IGHM, IGSF21, IGSF3, IGSF5, IL11RA, IL12B, IL12RB1, IL12RB2, IL13, IL13RA1, IL13RA2, IL15RA, IL17A, IL17RB, IL17RC, IL18R1, IL18RAP, IL1R1, IL1R2, IL1RAP, IL1RAPL1, IL1RAPL2, IL1RL1, IL1RL2, IL21R, IL23R, IL27, IL2RA, IL2RB, IL2RG, IL31RA, IL3RA, IL4R, IL5RA, IL6R
- IL6ST, IL7R, IL9R, INSR, INTU, IQGAP2, IRAK1, IRAK4, ISLR2, ITGA1, ITGA10, ITGA11, ITGA2, ITGA2B, ITGA3, ITGA4, ITGA5, ITGA6, ITGA7, ITGA8, ITGA9, ITGAD, ITGAE, ITGAL, ITGAM, ITGAV, ITGAX, ITGB1, ITGB2, ITGB3, ITGB4, ITGB5, ITGB6, ITGB7, ITGB8, ITGBL1, IZUMO1R, JAM2, KCNA1, KCNA5, KCNB1, KCNC1, KCNE1, KCNE2, KCNH2, KCNH5, KCNJ3, KCNK2, KCNN2, KCNQ3
- KDR, KISS1R, KIT, KLRB1, KLRC1, KLRC2, KLRC3, KLRC4, KLRD1, KLRK1, KRT10, KRT4, L1CAM, LAG3, LAMP1, LAMP3, LAYN, LBP, LCT, LDLR, LEPR, LGALS3, LIFR, LILRA5, LILRB1, LILRB2, LILRB4, LIPG, LMAN2, LMO7, LPAR1, LPAR2, LPL, LRFN1, LRFN2, LRFN3, LRFN4, LRFN5, LRP2, LRP4, LRP6, LRP8, LRPAP1, LRRC24, LRRC32, LRRC8A, LRRTM1, LTF, LY6D, LY6G5B
- LY6G5C, LY6G6C, LY6G6D, LY75, LY9, LYZL6, MAP3K5, MBL2, MBP, MCAM, MDGA1, MELTF, MET, MFGE8, MICA, MICB, MIF, MILR1, MME, MMP16, MOG, MPL, MPZL1, MR1, MRC1, MRGPRX1, MS4A1, MS4A2, MSLN, MSLNL, MSN, MST1R, MUC16, MUC17, MXRA8, MYD88, MYH10, MYH9, MYO18A, NCAM1, NCR2, NDP, NECTIN2, NEO1, NGFR, NLGN1, NLGN2, NLGN3, NLGN4X, NOD2
- NOTCH1, NOTCH2, NOTCH3, NOTCH4, NPTN, NRCAM, NRDC, NRROS, NRXN1, NT5E, NTRK1, NTSR1, OIT3, OSMR, OTOA, P2RX1, P2RX7, P2RY1, P2RY12, P4HB, PACC1, PCSK6, PCSK9, PDCD1, PDCD1LG2, PDGFA, PDGFB, PDGFC, PDGFRA, PDIA3, PDIA4, PECAM1, PHB1, PHB2, PICALM, PKD1, PKD1L3, PKD2L1, PKHD1, PLA2G1B, PLA2R1, PLAT, PLAU, PLAUR, PLET1, PLG, PLVAP, PLXNB2, PLXNB3, PPFIA2
- PPFIA4, PRLR, PRND, PRNP, PROCR, PROM1, PROM2, PSEN1, PSG11, PSG2, PSG5, PTGFRN, PTPRC, PTPRJ, PTPRK, PTPRT, PVR, PXDN, RAET1E, RAET1G, RAET1L, RALA, RAMP1, RAMP2, RAMP3, RC3H2, RER1, RGMA, ROBO1, ROBO2, ROBO4, ROR1, RS1, RSPO2, RTBDN, RTN2, RTN4R, RTN4RL1, RTN4RL2, RTP1, RTP2, S100A10, S1PR1, SARM1, SCARA5, SCARB1, SCN5A, SCNN1A, SCNN1B, SCNN1G
- SCUBE1, SCUBE2, SCUBE3, SDC1, SDC2, SDC3, SDC4, SELE, SELL, SELP, SEMA7A, SEPTIN2, SERPINA5, SERPINF2, SFRP1, SFRP4, SHH, SIGIRR, SIRPA, SIRPB1, SLAMF1, SLAMF6, SLAMF7, SLAMF8, SLAMF9, SLC1A1, SLC1A2, SLC1A3, SLC1A4, SLC22A11, SLC26A9, SLC2A4, SLC32A1, SLC34A1, SLC38A1, SLC39A6, SLC3A2, SLC46A1, SLC46A2, SLC4A3, SLC4A4, SLC6A1, SLC6A2, SLC6A3, SLC7A11, SLC7A5, SLC9A1, SLC9A3, SLITRK3, SLITRK6
- SMIM1, SORL1, SORT1, SPA17, SPARC, SPN, SRPX, SRPX2, ST14, STAB2, STRC, STRCP1, STX4, SULF1, SULF2, TACR1, TAS2R16, TCN2, TECTB, TEK, TF, TFPI, TFR2, TFRC, TGFA, TGFB1, TGFBR1, TGFBR2, TGFBR3, THBD, THBS1, THY1, TIGIT, TIRAP, TLN1, TLR2, TLR3, TLR4, TLR8, TMC1, TMEM102, TMEM123, TMEM8B, TMIGD1, TMPRSS11F, TMX3, TNF, TNFRSF10A, TNFRSF10B, TNFRSF10C
- TNFRSF10D, TNFRSF11A, TNFRSF12A, TNFRSF13C, TNFRSF14, TNFRSF18, TNFRSF1A, TNFRSF4, TNFRSF9, TNFSF18, TNFSF4, TNN, TNR, TNS1, TPBG, TPO, TREM1, TREML1, TREML2, TREML4, TRGC1, TRGC2, TRGV1, TRGV10, TRGV2, TRGV3, TRGV4, TRGV5, TRGV8, TRGV9, TRPC4, TRPM8, TRPV2, TRPV4, TSHR, TSPAN14, TSPAN15, TSPAN32, TSPAN33, TSPAN8, TSPEAR, TYRO3, TYROBP, ULBP1, ULBP2, ULBP3, UMOD, UMODL1, UNC5C, UNC5D
- UPK1A, USP14, VAMP3, VAMP4, VAMP5, VASN, VCAM1, VEGFA, VTCN1, VWDE, WIF1, WNT1, WNT3A, WNT4, WNT5A, WNT5B, WNT6, WNT7A, XCR1, ZPLD1

Category: cell_surface